Reaction: L-asparagine + L-cysteine + L-tyrosine = Cystyl-Tyrosyl-Asparagine + 2 H2O
Mass and charge balanced.
Compounds:
- L-asparagine (MNXM1107821; chebi:58048), C4H8N2O3, charge 0, SMILES NC(=O)C[C@H]([NH3+])C(=O)[O-]
- L-cysteine (MNXM738068; chebi:35235), C3H7NO2S, charge 0, SMILES [NH3+][C@@H](CS)C(=O)[O-]
- L-tyrosine (MNXM76; chebi:58315), C9H11NO3, charge 0, SMILES [NH3+][C@@H](CC1=CC=C(O)C=C1)C(=O)[O-]
- Cystyl-Tyrosyl-Asparagine (MNXM744683; biggM:cystyrasn), C16H22N4O6S, charge 0, SMILES NC(=O)C[C@@H](NC(=O)[C@H](CC1=CC=C(O)C=C1)NC(=O)[C@H](N)CS)C(=O)O
- H2O (WATER; mnx:WATER), H2O, charge 0, SMILES [H]O[H]

The same reaction in each source database:
- BiGG: L-Asparagine + L-Cysteine + L-Tyrosine = 2 H2O H2O + Cystyl-Tyrosyl-Asparagine
- VMH: 2 Water + Cystyl-Tyrosyl-Asparagine => L-asparagine + L-cysteine + L-tyrosine

Names: Metabolism (Formation/Degradation) of CystyrAsn

Source identifiers: BiGG CYSTYRASNr, VMH CYSTYRASNr
MetaNetX MNXR155453
